Organism: Homo sapiens
Source: miRTarBase
Content: experimentally tested microRNA to target interactions; genes are those of the organism named

Repressed targets with strong evidence (1):
- ZFAS1 (ZNFX1 antisense RNA 1): Luciferase reporter assay, qRT-PCR, Western blotting; PMID 33725330

microRNA: SOX4
